Organism: Homo sapiens

Receptors in cell-cell communication lists:
1. GABBR1 (Gamma-aminobutyric acid type B receptor subunit 1): listed by OmniPath ligrecextra; PMID 32871173, 30541966
2. GABBR2 (Gamma-aminobutyric acid type B receptor subunit 2): listed by OmniPath ligrecextra; PMID 32871173, 30541966
3. GABRA1+GABRB2: listed by OmniPath ligrecextra; PMID 23038269, 34417930
4. GABRA1+GABRB2+GABRD: listed by OmniPath ligrecextra; PMID 23038269, 34417930
5. GABRA1+GABRB2+GABRG2: listed by OmniPath ligrecextra; PMID 23038269, 34417930
6. GABRA1+GABRB3: listed by OmniPath ligrecextra; PMID 23038269, 34417930
7. GABRA1+GABRB3+GABRG2: listed by OmniPath ligrecextra; PMID 23038269, 34417930
8. GABRA2+GABRB3+GABRG2: listed by OmniPath ligrecextra; PMID 23038269, 34417930
9. GABRA3+GABRB3+GABRE: listed by OmniPath ligrecextra; PMID 23038269, 34417930
10. GABRA3+GABRB3+GABRG2: listed by OmniPath ligrecextra; PMID 23038269, 34417930
11. GABRA3+GABRB3+GABRQ: listed by OmniPath ligrecextra; PMID 23038269, 34417930
12. GABRA4+GABRB2+GABRD: listed by OmniPath ligrecextra; PMID 23038269, 34417930
13. GABRA4+GABRB3+GABRD: listed by OmniPath ligrecextra; PMID 23038269, 34417930
14. GABRA4+GABRB3+GABRG2: listed by OmniPath ligrecextra; PMID 23038269, 34417930
15. GABRA5+GABRB3+GABRG2: listed by OmniPath ligrecextra; PMID 23038269, 34417930
16. GABRA6+GABRB3+GABRD: listed by OmniPath ligrecextra; PMID 23038269, 34417930
17. GABRA6+GABRB3+GABRG2: listed by OmniPath ligrecextra; PMID 23038269, 34417930

Ligand: GAD2+SLC6A13